MNXR99618: formyl-coa--CoA ligase

Reaction: diphosphate + AMP + formyl-CoA = formate + ATP + CoA
Mass and charge balanced.
Compounds:
- diphosphate (MNXM11; chebi:33019), HO7P2, charge -3, SMILES [H]OP(=O)([O-])OP(=O)([O-])[O-]
- AMP (MNXM728294; chebi:456215), C10H12N5O7P, charge -2, SMILES NC1=NC=NC2=C1N=CN2[C@@H]1O[C@H](COP(=O)([O-])[O-])[C@@H](O)[C@H]1O
- formyl-CoA (MNXM738242; chebi:57376), C22H32N7O17P3S, charge -4, SMILES CC(C)(COP(=O)([O-])OP(=O)([O-])OC[C@H]1O[C@@H](N2C=NC3=C2N=CN=C3N)[C@H](O)[C@@H]1OP(=O)([O-])[O-])[C@@H](O)C(=O)NCCC(=O)NCCSC=O
- formate (MNXM39; chebi:15740), CHO2, charge -1, SMILES [H]C(=O)[O-]
- ATP (MNXM3; chebi:30616), C10H12N5O13P3, charge -4, SMILES NC1=NC=NC2=C1N=CN2[C@@H]1O[C@H](COP(=O)([O-])OP(=O)([O-])OP(=O)([O-])[O-])[C@@H](O)[C@H]1O
- CoA (MNXM727276; chebi:57287), C21H32N7O16P3S, charge -4, SMILES CC(C)(COP(=O)([O-])OP(=O)([O-])OC[C@H]1O[C@@H](N2C=NC3=C2N=CN=C3N)[C@H](O)[C@@H]1OP(=O)([O-])[O-])[C@@H](O)C(=O)NCCC(=O)NCCS

The same reaction in each source database:
- BiGG FORMCOAL: AMP C10H12N5O7P + Formyl-CoA(4-) + Diphosphate = ATP C10H12N5O13P3 + Coenzyme A + Formate
- ModelSEED rxn10804 (formyl-coa--CoA ligase; FORMCOAL): ATP + CoA + Formate = PPi + AMP + H+ + Formyl-CoA
